Reaction: 6-beta-(1-Hydroxyethyl)-penicillanate (MNXM166625) + H2O (WATER) = Substituted beta-amino acid (MNXM740674)
Not balanced or not checked.

The same reaction in each source database:
- SABIO-RK: H2O + 6-beta-(1-Hydroxyethyl)-penicillanate = Substituted beta-amino acid

Names: beta-lactamase
EC numbers: 3.5.2.6 (beta-lactamase)
Source identifiers: SABIO-RK 6608
MetaNetX MNXR132814
